NOTCH Signaling in Aortic Valve Development and Calcific Aortic Valve Disease
NOTCH Signaling in Aortic Valve Development and Calcific Aortic Valve Disease. Yidong Wang, et al. Front Cardiovasc Med. 2021;8:682298. PMC8259786, F4

NOTCH signaling in aortic valve homeostasis and CAVD. RUNX2 is a key regulator of osteogenesis, as well as hallmark of CAVD progression. NOTCH represses the transcription of Runx2 mediated by HEY proteins. NOTCH also represses the expression of Bmp2 and BMP2-regulated osteoblast-like calcification pathway. Inhibition of NOTCH leads to calcification via a Sox9-dependent manner. Conversely, matrix Gla protein MGP suppresses the calcification of soft tissue through antagonizing the BMP signaling. NOTCH positively regulates the transcription of MGP. In human iPSC studies, NOTCH1 haploinsufficiency causes gene network change involved in osteogenesis, inflammation, and oxidative stress through an epigenetic mechanism, which can be reversed by a small molecule XCT790. The XCT790 treatment can slow down calcification in the human iPSCs and a mouse model of CAVD.

Text mining of the figure suggests these Homo sapiens genes: BMP2, SOX9, MGP
